Data on one enzyme class from the literature (BRENDA) (part 4 of 6)

Bacallao, K.; Leon, L.; Gabler, F.; Soto, E.; Romero, C.; Valladares, L.; Vega, M. In situ estrogen metabolism in proliferative endometria from untreated women with polycystic ovarian syndrome with and without endometrial hyperplasia (2008), J. Steroid Biochem. Mol. Biol., 110, 163-169.
Organisms: Homo sapiens
Natural substrates and products: 3'-phosphoadenylyl sulfate + estrone -> adenosine 3',5'-bisphosphate + estrone 3-sulfate; the endocrinological status of women bearing polycystic ovarian syndrome, PCOS, affects the endometrial in situ steroid metabolism, which involves EST, overview
Metals and ions: Mg2+
Inhibitors (-): chloroform (excess chloroform inactivates)
Specific activity: activity in healthy and hyperplasic endometrium with or without polycystic ovary syndrome, overview
Localisation: cytosol
Source tissue: uterine endometrium (healthy and hyperplasic endometrium)
pH optimum: 7.4 (assay at)
Temperature optimum: 37 °C (assay at)

Svoboda, M.; Thalhammer, T.; Aust, S.; Arrich, F.; Assadian, O.; Toma, C.D. Estrogen sulfotransferase (SULT1E1) expression in benign and malignant human bone tumors (2007), J. Surg. Oncol., 95, 572-581.
Organisms: Homo sapiens
Natural substrates and products: 3'-phosphoadenylyl sulfate + 17beta-estradiol -> adenosine 3',5'-bisphosphate + 17beta-estradiol 3-sulfate (17beta-estradiol regulates growth and differentiation in normal and malignant bone, it is inactivated to 17beta-estradiol-sulfate through SULT1E1)
Substrates and products: 3'-phosphoadenylyl sulfate + 17beta-estradiol -> adenosine 3',5'-bisphosphate + 17beta-estradiol 3-sulfate
Localisation: cytosol
Source tissue: bone cancer cell (benign, and primary and secondary malignant bone tumors, from patients undergoing routine surgery for skeletal tumors); bone marrow (stromal cells); HOS cell (an osteosarcoma cell line, increased expression compared to healthy cells); MG-63 cell (an osteosarcoma cell line, high SULT1E1 expression level); SULT1E1 bone expression levels show no correlation to age; osteoblast; osteosarcoma cell; TC-71 cell (a Ewingยs sarcoma cell line, expression level of SULT1E1 is slightly reduced comapred to heathy cells)
Cloning: SULT1E1, quantitative expression analysis in benign and in primary and secondary malignant bone tumors

Hudelist, G.; Czerwenka, K.; Keckstein, J.; Haas, C.; Fink-Retter, A.; Gschwantler-Kaulich, D.; Kubista, E.; Singer, C.F. Expression of aromatase and estrogen sulfotransferase in eutopic and ectopic endometrium: evidence for unbalanced estradiol production in endometriosis (2007), Reprod. Sci., 14, 798-805.
Organisms: Homo sapiens
Natural substrates and products: 3'-phosphoadenylyl sulfate + estradiol -> adenosine 3',5'-bisphosphate + estradiol 3-sulfate (estradiol sulfate is biologically inactive, the conversion of estradiol to its sulfate prevents it from binding to and thereby activating the estrogen receptor); 3'-phosphoadenylyl sulfate + estrone -> adenosine 3',5'-bisphosphate + estrone 3-sulfate (estrone sulfate is biologically inactive, the conversion of estradiol to its sulfate prevents it from binding to and thereby activating the estrogen receptor); EST catalyzes the transfer of a sulfuryl group to estrogens and might be involved in endometriosis, an estrogen-dependent gynecological disease, characterized by implantation and invasive growth of endometrial tissue outside the uterine cavity, causing pelvic pain and infertility. Impaired estrogen metabolism plays a pivotal role in the pathogenesis of the disease, overview
Substrates and products: 3'-phosphoadenylyl sulfate + estradiol -> adenosine 3',5'-bisphosphate + estradiol 3-sulfate; 3'-phosphoadenylyl sulfate + estrone -> adenosine 3',5'-bisphosphate + estrone 3-sulfate
Source tissue: uterine endometrium
Cloning: EST expression analysis in healthy and endometriosis uterine endometrium showing no significant differences

Hirayama, H.; Sawai, K.; Moriyasu, S.; Hirayama, M.; Goto, Y.; Kaneko, E.; Miyamoto, A.; Ushizawa, K.; Takahashi, T.; Minamihashi, A. Excess estrogen sulfoconjugation as the possible cause for a poor sign of parturition in pregnant cows carrying somatic cell clone fetuses (2008), Reproduction, 136, 639-647.
Organisms: Bos taurus
Natural substrates and products: 3'-phosphoadenylyl sulfate + 17beta-estradiol -> adenosine 3',5'-bisphosphate + 17beta-estradiol 3-sulfate; 3'-phosphoadenylyl sulfate + estrone -> adenosine 3',5'-bisphosphate + estrone 3-sulfate; excess SULT1E1 is the reason for perturbed low ratio of active to inactive estrogens and the resulting hormonal imbalance contributing to the lack of overt signs of readiness for partirition in cows pregnant with clones

Li, L.; He, D.; Wilborn, T.W.; Falany, J.L.; Falany, C.N. Increased SULT1E1 activity in HepG2 hepatocytes decreases growth hormone stimulation of STAT5b phosphorylation (2008), Steroids, 74, 20-29.
Organisms: Mus musculus
Natural substrates and products: 3'-phosphoadenylyl sulfate + 17beta-estradiol -> adenosine 3',5'-bisphosphate + 17beta-estradiol sulfate (inactivation, increased 17beta-estradiol sulfation affects the GH signaling pathway and E2-regulated gene expression, enhanced SULT1E1 activity plays a role in inhibiting GH-stimulated STAT5b phosphorylation and IGF-1 synthesis via the sulfation and inactivation of 17beta-estradiol, regulation, overview)
Substrates and products: 3'-phosphoadenylyl sulfate + 17beta-estradiol -> adenosine 3',5'-bisphosphate + 17beta-estradiol sulfate (inactivation)
Localisation: cytosol
Source tissue: hepatocyte
Variants: IGF-1 message levels in cystic fibrosis transmembrane receptor (CFTR)-deficient mouse livers are positively correlated with body weight and negatively correlated with SULT1E1 activity, overexpression of SULT1E1 reduces STAT5b phosphorylation, pathway regulation, overview
Cloning: SULT1E1, expression in Hep-G2 cells

Cevasco, A.; Pittaluga, A.; Do Rego, J.L.; Luu-The, V.; Pelletier, G.; Vaudry, H.; Mandich, A. Immunohistochemical localization of hydroxysteroid sulfotransferase and sulfatase in the brain of Rana esculenta tadpoles (2009), Ann. N. Y. Acad. Sci., 1163, 365-368.
Organisms: Pelophylax lessonae
Source tissue: accessory olfactory bulb; brain; diencephalon; rhombencephalon

Campisi, I.; Granata, O.M.; Cocciadiferro, L.; Calabro, M.; Polito, L.M.; Carruba, G. 16alpha-hydroxyestrone inhibits estrogen sulfotransferase activity in human liver cancer cells (2009), Ann. N. Y. Acad. Sci., 1155, 237-241.
Organisms: Homo sapiens
Substrates and products: 3'-phosphoadenylyl sulfate + estradiol -> adenosine 3',5'-bisphosphate + estradiol 3-sulfate
Inhibitors (-): 16alpha-hydroxyestrone (maximum inhibition at 100 nM); ICI 182,720 (produces a marked decrease (over 50%) of EST activity with respect to untreated control cell cultures at 24 h); tamoxifen (weak inhibition)
Source tissue: Hep-G2 cell; hepatocarcinoma cell

Sasano, H.; Nagasaki, S.; Miki, Y.; Suzuki, T. New developments in intracrinology of human breast cancer: estrogen sulfatase and sulfotransferase (2009), Ann. N. Y. Acad. Sci., 1155, 76-79.
Organisms: Homo sapiens
Function: malfunction (loss of EST may result in altered estrogen metabolism in hormone-dependent breast cancer cells); physiological function (EST plays an important role in the regulation of in situ estrogen production in human breast cancer)
Source tissue: breast cancer cell; stromal cell (intratumoral stromal cell)
Application: medicine (EST is an independent prognostic factor in human breast carcinoma)

Pasqualini, J.R. Estrogen sulfotransferases in breast and endometrial cancers (2009), Ann. N. Y. Acad. Sci., 1155, 88-98.
Organisms: Homo sapiens
Substrates and products: 3'-phosphoadenylyl sulfate + estradiol -> adenosine 3',5'-bisphosphate + estradiol 3-sulfate (SULT1E1 acts at nanomolar concentration of estradiol. SULT1A1 is active at micromolar concentration of estradiol and has an affinity 300fold lower than SULT1E1)
Activators (+): 3beta-hydroxytibolone (102% stimulation of activity at 0.0005 mM); celecoxib; medrogestone (85% stimulation of activity at 0.0005 mM); nomegestrol acetate (42% stimulation of activity at 0.0005 mM); Promegestone (31% stimulation of activity at 0.0005 mM); quercetin; resveratrol; tibolone (41% stimulation of activity at 0.0005 mM)
Inhibitors (-): resveratrol
Expression: up-regulated (SULT expression in breast cancer cells can be stimulated by promegestone, SULT1E1 expression can be controlled by progesterone during the menstrual cycle and during early pregnancy)
Localisation: cytosol
Source tissue: breast cancer cell; Human-7 cell; mammary gland (estrogen sulfotransferase is significantly more active in the normal breast cell than in the cancer cell); MCF-7 cell (estrogen sulfotransferase is significantly more active in the normal breast cell than in the cancer cell); MDA-MB-231 cell; T-47D cell
Subunits: dimer
Molecular weight: 35000 Da (SULT1E1)

Senggunprai, L.; Yoshinari, K.; Yamazoe, Y. Inhibitory effects of kynurenic acid, a tryptophan metabolite, and its derivatives on cytosolic sulfotransferases (2009), Biochem. J., 422, 455-462.
Organisms: Homo sapiens
Natural substrates and products: 3'-phosphoadenylyl sulfate + 1-naphthol -> adenosine 3',5'-bisphosphate + 1-naphthyl sulfate; 3'-phosphoadenylyl sulfate + 3,4-dihydroxyphenylacetic acid -> adenosine 3',5'-bisphosphate + ?; 3'-phosphoadenylyl sulfate + 4-nitrophenol -> adenosine 3',5'-bisphosphate + 4-nitrophenyl sulfate; 3'-phosphoadenylyl sulfate + beta-estradiol -> adenosine 3',5'-bisphosphate + beta-estradiol 3-sulfate; 3'-phosphoadenylyl sulfate + dehydroepiandrosterone -> adenosine 3',5'-bisphosphate + ?; 3'-phosphoadenylyl sulfate + desipramine -> adenosine 3',5'-bisphosphate + ?; 3'-phosphoadenylyl sulfate + L-triiodothyronine -> adenosine 3',5'-bisphosphate + ?; 3'-phosphoadenylyl sulfate + xanthurenic acid -> adenosine 3',5'-bisphosphate + ?
Inhibitors (-): 5,7-dichlorokynurenic acid; gavestinel (i.e. 4,6-dichloro-3-[(1E)-3-oxo-3-(phenylamino)-1-propenyl]-1H-indole-2-carboxylic acid sodium salt); Kynurenic acid; L689,560 (i.e. trans-2-carboxy-5,7-dichloro-4-phenylaminocarboxylamino-1,2,3,4-tetrahydroquinoline); L701,324 (i.e. 7-chloro-4-hydroxy-3(3-phenoxy)phenyl-2(H)-quinolinone); Mefenamic acid
KM: 0.00033 mM for beta-estradiol (isoform SULT1E1, in 50 mM Tris/HCl buffer, pH 7.4, 1 mM dithiothreitol, 5 mM MgCl2, and 1 mg/ml bovine serum albumin, at 37°C)
Localisation: cytosol
Cloning: expressed in Escherichia coli BL21(DE3) cells
Purification: Ni-NTA agarose column chromatography

He, D.; Wilborn, T.W.; Falany, J.L.; Li, L.; Falany, C.N. Repression of CFTR activity in human MMNK-1 cholangiocytes induces sulfotransferase 1E1 expression in co-cultured HepG2 hepatocytes (2008), Biochim. Biophys. Acta, 1783, 2391-2397.
Organisms: Homo sapiens
Expression: up-regulated (inhibition of cystic fibrosis transmembrane receptor expression in MMNK-1 cells results in the induction SULT1E1 message and activity in Hep-G2 cells)
Source tissue: Hep-G2 cell; no SULT1E1 expression is detectable in MMNK-1 cells

Frenette, G.; Leclerc, P.; Damours, O.; Sullivan, R. Estrogen sulfotransferase is highly expressed along the bovine epididymis and is secreted into the intraluminal environment (2009), J. Androl., 30, 580-589.
Organisms: Bos taurus
Substrates and products: 3'-phosphoadenylyl sulfate + estradiol -> adenosine 3',5'-bisphosphate + estradiol 3-sulfate
Localisation: cytoplasm
Source tissue: epididymis (EST is localized all along the excurrent duct with a higher signal in the caput and corpus epididymis); testis
Molecular weight: 35000 Da (native enzyme, SDS-PAGE); 37000 Da (recombinant enzyme, SDS-PAGE)
Cloning: expressed in Escherichia coli BL21(DE3) cells
Purification: Sephacryl S-500 gel filtration

Falany, C.N.; He, D.; Li, L.; Falany, J.L.; Wilborn, T.W.; Kocarek, T.A.; Runge-Morris, M. Regulation of hepatic sulfotransferase (SULT) 1E1 expression and effects on estrogenic activity in cystic fibrosis (CF) (2009), J. Steroid Biochem. Mol. Biol., 114, 113-119.
Organisms: Homo sapiens
Substrates and products: 3'-phosphoadenylyl sulfate + beta-estradiol -> adenosine 3',5'-bisphosphate + beta-estradiol 3-sulfate
Function: physiological function (SULT1E1 is responsible for the inactivation of beta-estradiol at physiological concentrations via conjugation with sulfonate)
Expression: up-regulated (the increase in SULT1E1 activity results in the alteration of estradiol-regulated protein expression in cystic fibrosis liver, SULT1E1 expression in HepG2 cells is inducible by sterol mediated liver-X-receptor activation although not by progestins that induce SULT1E1 in the endometrium)
Source tissue: Hep-G2 cell; liver

Ung, D.; Nagar, S. Trans-resveratrol-mediated inhibition of beta-oestradiol conjugation in MCF-7 cells stably expressing human sulfotransferases SULT1A1 or SULT1E1, and human liver microsomes (2009), Xenobiotica, 39, 72-79.
Organisms: Homo sapiens
Substrates and products: 3'-phosphoadenylyl sulfate + beta-estradiol -> adenosine 3',5'-bisphosphate + beta-estradiol 3-sulfate
Inhibitors (-): trans-resveratrol (0.1 mM resveratrol significantly decreases the SULT1E1-mediated beta-estradiol sulfation)
Localisation: cytosol; microsome
Source tissue: liver; MCF-7 cell

Suzuki, T.; Miki, Y.; Nakamura, Y.; Ito, K.; Sasano, H. Steroid sulfatase and estrogen sulfotransferase in human carcinomas (2011), Mol. Cell. Endocrinol., 340, 148-153.
Organisms: Homo sapiens
Natural substrates and products: 3'-phosphoadenylylsulfate + estrone -> adenosine 3',5'-bisphosphate + estrone sulfate
Expression: up-regulated (enzyme activity is significantly higher in the endometrial carcinoma than in normal endometrial tissues)
Localisation: cytosol
Source tissue: breast carcinoma cell; colonic carcinoma cell; endometrial carcinoma cell; the enzyme is not detected in non-neoplastic prostate tissues; ovarian carcinoma cell; prostate carcinoma cell
Application: medicine (enzyme immunoreactivity is inversely correlated with tumor size or lymph node status in the invasive breast carcinoma, and is also significantly associated with a decreased risk of recurrence or improved prognosis of the patients. Ovarian cancer patients with higher enzyme activity are significantly associated with shorter progression-free survival than those with lower enzyme activity)

Khor, V.K.; Dhir, R.; Yin, X.; Ahima, R.S.; Song, W.C. Estrogen sulfotransferase regulates body fat and glucose homeostasis in female mice (2010), Am. J. Physiol. Endocrinol. Metab., 299, E657-E664.
Organisms: Mus musculus
Natural substrates and products: the enzyme inactivates estrogen through sulfoconjugation
Function: physiological function (estrogen sulfotransferase regulates body fat and glucose homeostasis in female mice. Enzyme overexpression decreases the differentiation of primary adipocytes, and this is associated with reductions in the expression of peroxisome proliferator-activated receptor-gamma, fatty acid synthase, hormone-sensitive lipase, lipoprotein lipase, and leptin)
Expression: up-regulated (enzyme expression is induced by testosterone in female mice)
Source tissue: adipose tissue; heart (low expression); kidney (low expression); lung; macrophage (high expression); not detected in brain, intestine, liver, ovary, uterus, and stomach; parametrial fat (highest expression); spleen

Sun, M.; Leyh, T.S. The human estrogen sulfotransferase: a half-site reactive enzyme (2010), Biochemistry, 49, 4779-4785.
Organisms: Homo sapiens
Natural substrates and products: 3'-phosphoadenylyl sulfate + 17beta-estradiol <=> adenosine 3',5'-bisphosphate + ?
Inhibitors (-): 17beta-estradiol (17beta-estradiol is a partial kcat-inhibitor (saturation with inhibitor decreases kcat about 7fold without altering Km for PAPS))
Ki: 0.00008 mM for 17beta-estradiol (pH and temperature not specified in the publication)
KM: 0.000005 mM for 3'-phosphoadenylyl sulfate (pH and temperature not specified in the publication); 0.000059 mM for 17beta-estradiol (pH and temperature not specified in the publication)
Subunits: dimer

Amar, D.; Berger, I.; Amara, N.; Tafa, G.; Meijler, M.M.; Aharoni, A. The transition of human estrogen sulfotransferase from generalist to specialist using directed enzyme evolution (2012), J. Mol. Biol., 416, 21-32.
Organisms: Homo sapiens
Natural substrates and products: 3'-phosphoadenylyl sulfate + estrone -> adenosine 3',5'-bisphosphate + estrone 3-sulfate
Substrates and products: 3'-phosphoadenylyl sulfate + 17beta-estradiol -> adenosine 3',5'-bisphosphate + ?; 3'-phosphoadenylyl sulfate + 3-cyano-7-hydroxycoumarin -> adenosine 3',5'-bisphosphate + 3-cyano-7-hydroxycoumaryl sulfate; 3'-phosphoadenylyl sulfate + 4-nitrophenol -> adenosine 3',5'-bisphosphate + 4-nitrophenyl sulfate
kcat/KM: 0.00011 mM-1 s-1 for 3-cyano-7-hydroxycoumarin (mutant enzyme K85E/A135T/F138Y/G182S/L251V, 7 mM MgCl2, 1.5 mM dithiothreitol, and 20 mM HEPES (pH 7.5), temperature not specified in the publication); 0.0009 mM-1 s-1 for 4-nitrophenol (mutant enzyme K85E/A135T/F138Y/G182S/L251V, 7 mM MgCl2, 1.5 mM dithiothreitol, and 20 mM HEPES (pH 7.5), temperature not specified in the publication); 0.01 mM-1 s-1 for 4-nitrophenol (mutant enzyme E12G/N29D/D65N/C83R/N87D/M98V/F138Y/G182S/L195M/H224K, 7 mM MgCl2, 1.5 mM dithiothreitol, and 20 mM HEPES (pH 7.5), temperature not specified in the publication); 0.059 mM-1 s-1 for 4-nitrophenol (mutant enzyme D65N/K85E/E86K/F138Y, 7 mM MgCl2, 1.5 mM dithiothreitol, and 20 mM HEPES (pH 7.5), temperature not specified in the publication); 0.065 mM-1 s-1 for 3-cyano-7-hydroxycoumarin (mutant enzyme E12G/N29D/D65N/C83R/N87D/M98V/F138Y/G182S/L195M/H224K, 7 mM MgCl2, 1.5 mM dithiothreitol, and 20 mM HEPES (pH 7.5), temperature not specified in the publication); 0.151 mM-1 s-1 for 4-nitrophenol (wild type enzyme, 7 mM MgCl2, 1.5 mM dithiothreitol, and 20 mM HEPES (pH 7.5), temperature not specified in the publication); 0.179 mM-1 s-1 for 3-cyano-7-hydroxycoumarin (mutant enzyme D65N/K85E/E86K/F138Y, 7 mM MgCl2, 1.5 mM dithiothreitol, and 20 mM HEPES (pH 7.5), temperature not specified in the publication); 0.694 mM-1 s-1 for 3-cyano-7-hydroxycoumarin (wild type enzyme, 7 mM MgCl2, 1.5 mM dithiothreitol, and 20 mM HEPES (pH 7.5), temperature not specified in the publication)
Variants: D65N/K85E/E86K/F138Y (the mutant exhibits increased thermostability (heat inactivation at 43.4°C) compared to the wild type enzyme (42°C)); E12G/N29D/D65N/C83R/N87D/M98V/F138Y/G182S/L195M/H224K (the mutant exhibits increased thermostability (heat inactivation at 43.1°C) compared to the wild type enzyme (42°C)); E12G/N29D/F138Y/G182S/L251V (the mutant exhibits increased thermostability (heat inactivation at 51.8°C) compared to the wild type enzyme (42°C)); E12G/N29D/V73A/N87D/F138Y/G182S/L195M/E211G/E285G (the mutant exhibits increased thermostability (heat inactivation at 52.1°C) compared to the wild type enzyme (42°C)); F138Y/G182S/H224K/E285G (the mutant exhibits increased thermostability (heat inactivation at 54.6°C) compared to the wild type enzyme (42°C)); F138Y/G182S/L195M/E211G (the mutant exhibits increased thermostability (heat inactivation at 55.8°C) compared to the wild type enzyme (42°C)); K85E/A135T/F138Y/G182S/L251V (the mutant exhibits increased thermostability (heat inactivation at 46.3°C) compared to the wild type enzyme (42°C)); N29D/L195M/H224K/L251V (the mutant exhibits increased thermostability (heat inactivation at 48.3°C) compared to the wild type enzyme (42°C)); V73A/N87D/G182S/H224K/L251V/E285G (the mutant exhibits increased thermostability (heat inactivation at 52.8°C) compared to the wild type enzyme (42°C))
Thermal stability: 42 °C (the wild type enzyme is inactivated at 42°C)
Cloning: expressed in Escherichia coli BL21(DE3) cells
Purification: Ni-NTA resin column chromatography, and gel filtration

Xu, Y.; Yang, X.; Wang, Z.; Li, M.; Ning, Y.; Chen, S.; Yin, L.; Li, X. Estrogen sulfotransferase (SULT1E1) regulates inflammatory response and lipid metabolism of human endothelial cells via PPARgamma (2013), Mol. Cell. Endocrinol., 369, 140-149.
Organisms: Homo sapiens
Natural substrates and products: 3'-phosphoadenylyl sulfate + 17beta-estradiol -> adenosine 3',5'-bisphosphate + ?; 3'-phosphoadenylyl sulfate + estrogen -> adenosine 3',5'-bisphosphate + estrogen 3-sulfate
Substrates and products: 3'-phosphoadenylylsulfate + 17beta-estradiol -> adenosine 3',5'-bisphosphate + 17beta-estradiol sulfate; 3'-phosphoadenylylsulfate + estrogen -> adenosine 3',5'-bisphosphate + estrogen sulfate
Function: malfunction (knock-down of the enzyme in HUVEC cells results in regulation of genes involved in inflammation and lipid metabolism); metabolism (estrogen sulfotransferase SULT1E1 regulates inflammatory response and lipid metabolism of human endothelial cells via proliferator-activated receptor gamma); physiological function (17beta-estradiol sulfation catalyzed by SULT1E1 plays an important role in modulating endothelial cell function)
Localisation: cytosol
Source tissue: HUVEC cell; primary cell; umbilical vein endothelial cell
Subunits: x * 35000, SDS-PAGE
Molecular weight: 35000 Da (x * 35000, SDS-PAGE)

Wada, T.; Ihunnah, C.A.; Gao, J.; Chai, X.; Zeng, S.; Philips, B.J.; Rubin, J.P.; Marra, K.G.; Xie, W. Estrogen sulfotransferase inhibits adipocyte differentiation (2011), Mol. Endocrinol., 25, 1612-1623.
Organisms: Mus musculus
Natural substrates and products: 3'-phosphoadenylylsulfate + 17beta-estradiol -> adenosine 3',5'-bisphosphate + 17beta-estradiol 3-sulfate
Function: malfunction (ablation of the enzyme accelerates the differentiation of primary preadipocytes); physiological function (estrogen sulfotransferase activity inhibits adipocyte differentiation. Enzyme overexpression in the adipose tissue of female transgenic mice results in smaller adipocyte size. Enzyme overexpression results in a sustained activation of ERK1/2 (p42/p44) MAPK and attenuates the insulin-signaling pathway)
Expression: down-regulated (enzyme expression is dramatically reduced in differentiated 3T3-L1 cells and mature primary adipocytes)
Source tissue: 3T3-L1 cell; adipocyte; epididymis; testis; white adipose tissue

Cole, G.B.; Keum, G.; Liu, J.; Small, G.W.; Satyamurthy, N.; Kepe, V.; Barrio, J.R. Specific estrogen sulfotransferase (SULT1E1) substrates and molecular imaging probe candidates (2010), Proc. Natl. Acad. Sci. USA, 107, 6222-6227.
Organisms: Rattus norvegicus
Natural substrates and products: 3'-phosphoadenylyl sulfate + 1,3-benzothiazol-6-ol -> adenosine-3',5'-bisphosphate + 1,3-benzothiazol-6-yl sulfate; 3'-phosphoadenylyl sulfate + 1,3-benzoxazol-6-ol -> adenosine 3',5'-bisphosphate + 1,3-benzoxazol-6-yl sulfate; 3'-phosphoadenylyl sulfate + 1-benzofuran-5-ol -> adenosine 3',5'-bisphosphate + 1-benzofuran-5-yl sulfate; 3'-phosphoadenylyl sulfate + 1-benzofuran-6-ol -> adenosine 3',5'-bisphosphate + 1-benzofuran-6-yl sulfate; 3'-phosphoadenylyl sulfate + 1-benzothiophene-5-ol -> adenosine 3',5'-bisphosphate + 1-benzothiophene-5-yl sulfate; 3'-phosphoadenylyl sulfate + 1-benzothiophene-6-ol -> adenosine 3',5'-bisphosphate + 1-benzothiophene-6-yl sulfate; 3'-phosphoadenylyl sulfate + 17beta-estradiol -> adenosine 3',5'-bisphosphate + 17beta-estradiol sulfate; 3'-phosphoadenylyl sulfate + 1H-indol-6-ol -> adenosine 3',5'-bisphosphate + 1H-indol-6-yl sulfate; 3'-phosphoadenylyl sulfate + 2-(4-aminophenyl)-1,3-benzothiazol-6-ol -> adenosine 3',5'-bisphosphate + 2-(4-aminophenyl)-1,3-benzothiazol-6-yl sulfate; 3'-phosphoadenylyl sulfate + 2-(4-cyanophenyl)-1,3-benzothiazol-6-ol -> adenosine 3',5'-bisphosphate + 2-(4-cyanophenyl)-1,3-benzothiazol-6-yl sulfate; 3'-phosphoadenylyl sulfate + 2-(4-dimethylaminophenyl)-1,3-benzothiazol-6-ol -> adenosine 3',5'-bisphosphate + 2-(4-dimethylaminophenyl)-1,3-benzothiazol-6-yl sulfate; 3'-phosphoadenylyl sulfate + 2-(4-fluorophenyl)-1,3-benzothiazol-6-ol -> adenosine 3',5'-bisphosphate + 2-(4-fluorophenyl)-1,3-benzothiazol-6-yl sulfate; 3'-phosphoadenylyl sulfate + 2-(4-iodophenyl)-1,3-benzothiazol-6-ol -> adenosine 3',5'-bisphosphate + 2-(4-iodophenyl)-1,3-benzothiazol-6-yl sulfate; 3'-phosphoadenylyl sulfate + 2-(4-methoxyphenyl)-1,3-benzothiazol-6-ol -> adenosine 3',5'-bisphosphate + 2-(4-methoxyphenyl)-1,3-benzothiazol-6-yl sulfate; 3'-phosphoadenylyl sulfate + 2-(4-methylamino-3-fluorophenyl)-1,3-benzothiazol-6-ol -> adenosine 3',5'-bisphosphate + 2-(4-methylamino-3-fluorophenyl)-1,3-benzothiazol-6-yl sulfate; 3'-phosphoadenylyl sulfate + 2-(4-methylaminophenyl)-1,3-benzothiazol-5-ol -> adenosine 3',5'-bisphosphate + 2-(4-methylaminophenyl)-1,3-benzothiazol-5-yl suflate; 3'-phosphoadenylyl sulfate + 2-(4-methylaminophenyl)-1,3-benzothiazol-6-ol -> adenosine 3',5'-bisphosphate + 2-(4-methylaminophenyl)-1,3-benzothiazol-6-yl sulfate; 3'-phosphoadenylyl sulfate + 2-(4-methylsulfonylphenyl)-1,3-benzothiazol-6-ol -> adenosine 3',5'-bisphosphate + 2-(4-methylsulfonylphenyl)-1,3-benzothiazol-6-yl sulfate; 3'-phosphoadenylyl sulfate + 2-(4-N-acetylaminophenyl)-1,3-benzothiazol-6-ol -> adenosine 3',5'-bisphosphate + 2-(4-N-acetylaminophenyl)-1,3-benzothiazol-6-yl sulfate; 3'-phosphoadenylyl sulfate + 2-(4-nitrophenyl)-1,3-benzothiazol-6-ol -> adenosine 3',5'-bisphosphate + 2-(4-nitrophenyl)-1,3-benzothiazol-6-yl sulfate; 3'-phosphoadenylyl sulfate + 2-methyl-1,3-benzothiazol-5-ol -> adenosine 3',5'-bisphosphate + 2-methyl-1,3-benzothiazol-5-yl sulfate; 3'-phosphoadenylyl sulfate + 2-methyl-1,3-benzothiazol-6-ol -> adenosine 3',5'-bisphosphate + 2-methyl-1,3-benzothiazol-6-yl sulfate; 3'-phosphoadenylyl sulfate + 2-naphthol -> adenosine 3',5'-bisphosphate + 2-naphthyl sulfate; 3'-phosphoadenylyl sulfate + 2-phenyl-1,3-benzothiazol-6-ol -> adenosine 3',5'-bisphosphate + 2-phenyl-1,3-benzothiazol-6-yl sulfate; 3'-phosphoadenylyl sulfate + 2-[4-dimethylaminophenyl]-1,3-benzothiazol-5-ol -> adenosine 3',5'-bisphosphate + 2-[4-dimethylaminophenyl]-1,3-benzothiazol-5-yl sulfate
KM: 0.000006 mM for 17beta-estradiol (in 50 mM Tris-HCl, pH 7.4, at 37°C); 0.00012 mM for 2-(4-nitrophenyl)-1,3-benzothiazol-6-ol (in 50 mM Tris-HCl, pH 7.4, at 37°C); 0.00025 mM for 2-(4-cyanophenyl)-1,3-benzothiazol-6-ol (in 50 mM Tris-HCl, pH 7.4, at 37°C); 0.00043 mM for 2-[4-dimethylaminophenyl]-1,3-benzothiazol-5-ol (in 50 mM Tris-HCl, pH 7.4, at 37°C); 0.00052 mM for 2-(4-iodophenyl)-1,3-benzothiazol-6-ol (in 50 mM Tris-HCl, pH 7.4, at 37°C); 0.00056 mM for 2-(4-fluorophenyl)-1,3-benzothiazol-6-ol (in 50 mM Tris-HCl, pH 7.4, at 37°C); 0.00077 mM for 2-(4-methylaminophenyl)-1,3-benzothiazol-5-ol (in 50 mM Tris-HCl, pH 7.4, at 37°C); 0.0009 mM for 2-(4-methoxyphenyl)-1,3-benzothiazol-6-ol (in 50 mM Tris-HCl, pH 7.4, at 37°C); 0.00099 mM for 2-phenyl-1,3-benzothiazol-6-ol (in 50 mM Tris-HCl, pH 7.4, at 37°C); 0.001 mM for 2-(4-methylamino-3-fluorophenyl)-1,3-benzothiazol-6-ol (in 50 mM Tris-HCl, pH 7.4, at 37°C); 0.00132 mM for 2-(4-methylsulfonylphenyl)-1,3-benzothiazol-6-ol (in 50 mM Tris-HCl, pH 7.4, at 37°C); 0.00142 mM for 2-(4-dimethylaminophenyl)-1,3-benzothiazol-6-ol (in 50 mM Tris-HCl, pH 7.4, at 37°C); 0.00142 mM for 2-(4-methylaminophenyl)-1,3-benzothiazol-6-ol (in 50 mM Tris-HCl, pH 7.4, at 37°C); 0.00211 mM for 2-(4-aminophenyl)-1,3-benzothiazol-6-ol (in 50 mM Tris-HCl, pH 7.4, at 37°C); 0.00236 mM for 2-(4-N-acetylaminophenyl)-1,3-benzothiazol-6-ol (in 50 mM Tris-HCl, pH 7.4, at 37°C); 0.00591 mM for 2-naphthol (in 50 mM Tris-HCl, pH 7.4, at 37°C)
Function: physiological function (SULT1E1 is a key enzyme in estrogen homeostasis)
Source tissue: brain (the majority of the SULT1E1 activity is observed in the frontal cortical area, superior cortical areas, subcortical areas, and brain stem)
Cloning: expressed in Sf9 insect cells

Iida, S.; Kakinuma, H.; Miki, Y.; Abe, K.; Sakurai, M.; Suzuki, S.; Niikawa, H.; Akahira, J.; Suzuki, T.; Sasano, H. Steroid sulphatase and oestrogen sulphotransferase in human non-small-cell lung carcinoma (2013), Br. J. Cancer, 108, 1415-1424.
Organisms: Homo sapiens
Natural substrates and products: 3'-phosphoadenylyl sulfate + estrone -> adenosine 3',5'-bisphosphate + estrone 3-sulfate
Source tissue: LK-87 cell; NCI-H1975 cell; non-small cell lung carcinoma cell; PC-3 cell

Rizner, T.L. The important roles of steroid sulfatase and sulfotransferases in gynecological diseases (2016), Front. Pharmacol., 7, 30.
Organisms: Homo sapiens
Natural substrates and products: 3'-phosphoadenylyl sulfate + estrone -> adenosine 3',5'-bisphosphate + estrone 3-sulfate
KM: 0.00011 mM for estrone (pH and temperature not specified in the publication)
Expression: up-regulated (the enzyme expression is downregulated in ovarian cancer); up-regulated (there are significantly higher mRNA levels in ectopic endometrium of deep infiltrating endometriosis, when compared to the normal endometrium. The enzyme expression is upregulated in endometrial cancer)
Source tissue: placenta
Subunits: x * 35000, SDS-PAGE
Molecular weight: 35000 Da (x * 35000, SDS-PAGE)

Guo, Y.; Hu, B.; Huang, H.; Tsung, A.; Gaikwad, N.W.; Xu, M.; Jiang, M.; Ren, S.; Fan, J.; Billiar, T.R.; Huang, M.; Xie, W. Estrogen sulfotransferase is an oxidative stress-responsive gene that gender-specifically affects liver ischemia/reperfusion injury (2015), J. Biol. Chem., 290, 14754-14764.
Organisms: Mus musculus
Natural substrates and products: 3'-phosphoadenylyl sulfate + estrone -> adenosine 3',5'-bisphosphate + estrone 3-sulfate
Expression: up-regulated (liver ischemia and reperfusion induce the expression of estrogen sulfotransferase)
Source tissue: liver
Application: medicine (inhibition of estrogen sulfotransferase, at least in females, represents an effective approach to manage hepatic ischemia and reperfusion injury)

Shao, X.; Li, J.; Wang, S.; Chen, G.; Xu, J.; Ji, X.; Li, L.; Lu, W.; Zhou, T. Comparison of dopamine with levodopa in the induction of aryl sulfotransferases and estrogen sulfotransferase in rat liver (2014), J. Chin. Pharm. Sci., 23, 471-479.
Organisms: Rattus norvegicus
Natural substrates and products: 3'-phosphoadenylyl sulfate + estrone -> adenosine 3',5'-bisphosphate + estrone 3-sulfate
Substrates and products: 3'-phosphoadenylyl sulfate + 2-naphthol -> adenosine 3',5'-bisphosphate + 2-naphthyl sulfate
Expression: dopamine has no significant effect on enzyme expression in both sexes; up-regulated (L-DOPA increases recombinant enzyme expression and activity 1.9fold only in male rat liver when administered at high dose of 125 mg/kg/day)
Localisation: cytosol
Source tissue: liver

Enzyme: EC 2.8.2.4: estrone sulfotransferase.
Bacallao 2008, Protein: women from Chile
Bacallao 2008, Names used: EST; estrogen sulfotransferase
Svoboda 2007, Names used: estrogen sulfotransferase; SULT1E1
Hudelist 2007, Protein: females with or without endometriosis
Hudelist 2007, Names used: E2-inactivating estrogen sulfotransferase; EST
Hirayama 2008, Protein: SULT1E1 (P19217)
Hirayama 2008, Names used: estrogen sulfotransferase; SULT1E1
Li 2008, Names used: sulfotransferase 1E1; SULT1E1
Cevasco 2009, Names used: HST; hydroxysteroid sulfotransferase
Campisi 2009, Names used: EST; estrogen sulfotransferase
Sasano 2009, Names used: EST; SULT1E1
Pasqualini 2009, Names used: EST; estrogen sulfotransferase; SULT1A1 (active in breast cancer cells); SULT1E1 (active in normal breast cells)
Senggunprai 2009, Protein: SULT1E1 (P49888)
Senggunprai 2009, Names used: cytosolic sulfotransferase; SULT1E1 (isoform)
He 2008, Names used: EST; sulfotransferase 1E1; SULT1E1
Frenette 2009, Names used: EST; estrogen sulfotransferase
Falany 2009, Names used: EST; estrogen-ST; sulfotransferase 1E1; SULT1E1
Ung 2009, Names used: EST; SULT1A1; SULT1A12; SULT1A13; SULT1E1
Suzuki 2011, Names used: EST; estrogen sulfotransferase
Khor 2010, Names used: EST; estrogen sulfotransferase
Sun 2010, Names used: EST; estrogen sulfotransferase
Amar 2012, Protein: SULT1E1 (P49888)
Amar 2012, Names used: estrogen sulfotransferase; SULT1E1
Xu 2013, Protein: SULT1E1 (P49888)
Xu 2013, Names used: estrogen sulfotransferase; SULT1E1
Wada 2011, Protein: C57BL/6J
Wada 2011, Names used: EST; estrogen sulfotransferase; sulfotransferase 1E1; SULT1E1
Cole 2010, Names used: EST; estrogen sulfotransferase; SULT1E1
Iida 2013, Names used: EST; oestrogen sulphotransferase
Rizner 2016, Protein: SULT1E1 (P49888)
Rizner 2016, Names used: SULT1E1
Guo 2015, Protein: Sult1e1 (P49891)
Guo 2015, Names used: EST; estrogen sulfotransferase
Shao 2014, Protein: Sult1e1 (P52844)
Shao 2014, Names used: EST; estrogen sulfotransferase; SULT1E1